Organism: Homo sapiens
Source: miRTarBase
Content: experimentally tested microRNA to target interactions; genes are those of the organism named

Weak evidence from HITS-CLIP, PMID 19536157 (6):
GCK, TRIP11, RNF8, RPS6KA1, TBCCD1, POU2F1

Weak evidence from HITS-CLIP, PMID 23313552 (4):
- CEMIP2 (cell migration inducing hyaluronidase 2)
- GPR137C (G protein-coupled receptor 137C)
- SARAF (store-operated calcium entry associated regulatory factor)
- UBL3 (ubiquitin like 3)

Weak evidence from HITS-CLIP, PMID 23706177 (1):
- RS1 (retinoschisin 1)

Weak evidence from HITS-CLIP, PMID 23824327 (13):
- AFF1 (ALF transcription elongation factor 1)
- CGGBP1 (CGG triplet repeat binding protein 1)
- DGKH (diacylglycerol kinase eta)
- DSEL (dermatan sulfate epimerase like)
- FRY (FRY microtubule binding protein)
- ORAI1 (ORAI calcium release-activated calcium modulator 1)
- SASH1 (SAM and SH3 domain containing 1)
- SCN1A (sodium voltage-gated channel alpha subunit 1)
- SIRPA (signal regulatory protein alpha)
- SSR3 (signal sequence receptor subunit 3)
- TMPPE (transmembrane protein with metallophosphoesterase domain)
- ZC3H13 (zinc finger CCCH-type containing 13)
- ZDHHC21 (zDHHC palmitoyltransferase 21)

Weak evidence from HITS-CLIP, PMID 28735896 (1):
- VGLL3 (vestigial like family member 3)

Weak evidence from PAR-CLIP, HITS-CLIP, PMID 21572407 (1):
- AGO2 (argonaute RISC catalytic component 2)

Weak evidence from PAR-CLIP, PMID 20371350 (5):
CLDN12, ZNF286A, NKIRAS1, ZNF460, HMGB1

Weak evidence from PAR-CLIP, PMID 21572407 (9):
TSLIG1 NUBP1 ZNF107 DAPK2 GABPA CDCA4 CD164 ZBTB18 HPRT1

Weak evidence from PAR-CLIP, PMID 22012620 (11):
TBL1XR1, DLGAP5, PDCL, ZNF75D, AP1G1, PNISR, ZNF827, GPBP1, PGK1, PAK1, ATP6V1B2

Weak evidence from PAR-CLIP, PMID 22100165 (4):
CLIC4, TBC1D19, TLX3, SREK1IP1

Weak evidence from PAR-CLIP, PMID 23446348 (5):
- BTG3 (BTG anti-proliferation factor 3)
- KDELR1 (KDEL endoplasmic reticulum protein retention receptor 1)
- KIF23 (kinesin family member 23)
- MARCHF6 (membrane associated ring-CH-type finger 6)
- SUGT1 (SGT1 assembly cochaperone of MIS12 kinetochore complex)

Weak evidence from PAR-CLIP, PMID 23592263 (4):
CTDSPL2 EPHA2 TPM4 ZNF394

Weak evidence from PAR-CLIP, PMID 24398324 (1):
COXFA4P1

Weak evidence from PAR-CLIP, PMID 26701625 (1):
HDGF

Weak evidence from PAR-CLIP, PMID 27292025 (3):
DNAJB9, PMAIP1, SLC12A7

microRNA: hsa-miR-4744
